Fuentealb2016 - Genome-scale metabolic reconstruction (iPF215) of Piscirickettsia salmonis LF-89 (BioModels MODEL1610250000): biosintesis purina
Organism: Piscirickettsia salmonis
6 reactions and 5 genes.

- N-Formyl-GAR + L-Glutamine + H2O (cpd00001_c0_c) + ATP => H+ (cpd00067_c0_c) + 5'-Phosphoribosylformylglycinamidine + ADP (cpd00008_c0_c) + L-Glutamate (cpd00023_c0_c) + Phosphate (cpd00009_c0_c) in the cytoplasm. 5'-Phosphoribosylformylglycinamide:L-glutamine amido-ligase (EC 6.3.5.3), encoded by 0000000.0.peg.512.
- H+ (cpd00067_c0_c) + 5'-Phosphoribosyl-4-carboxy-5-aminoimidazole => CO2 (cpd00011_c0_c) + AIR in the cytoplasm. 1-(5-Phospho-D-ribosyl)-5-amino-4-imidazolecarboxylate carboxy-lyase (EC 4.1.1.21), encoded by 0000000.0.peg.848 and 0000000.0.peg.849.
- AIR + H2CO3 + ATP => H+ (cpd00067_c0_c) + 5'-Phosphoribosyl-4-carboxy-5-aminoimidazole + ADP (cpd00008_c0_c) + Phosphate (cpd00009_c0_c) in the cytoplasm. NCAIR synthetase and NCAIR mutase, encoded by 0000000.0.peg.848 and 0000000.0.peg.849.
- L-Aspartate + 5'-Phosphoribosyl-4-carboxy-5-aminoimidazole + ATP => 2 H+ (cpd00067_c0_c) + ADP (cpd00008_c0_c) + SAICAR + Phosphate (cpd00009_c0_c) in the cytoplasm. biosintesis purina, no gene assigned.
- 5'-Phosphoribosylformylglycinamidine + ATP => H+ (cpd00067_c0_c) + ADP (cpd00008_c0_c) + AIR + Phosphate (cpd00009_c0_c) in the cytoplasm. 2-(Formamido)-N1-(5-phosphoribosyl)acetamidine cyclo-ligase (EC 6.3.3.1), encoded by 0000000.0.peg.650.
- 5-Phosphoribosylamine + Glycine + ATP => H+ (cpd00067_c0_c) + ADP (cpd00008_c0_c) + GAR + Phosphate (cpd00009_c0_c) in the cytoplasm. 5-Phospho-D-ribosylamine:glycine ligase (ADP-forming) (EC 6.3.4.13), encoded by 0000000.0.peg.328.

Genes: 0000000.0.peg.512, 0000000.0.peg.650, 0000000.0.peg.848, 0000000.0.peg.849, 0000000.0.peg.328